yocH
Bacillus subtilis 168, DBTBS 4.1

Genes
Genes Synonyms Direction Genome position Function COG ID
yocH
- 2092899..2093762 COG3584S

Operon evidence: Northern blotting
Reference: Howell A, et al. (2003)

Promoters

Binding factor Regulation Location Absolute position Binding seq.(cis-element) Experimental evidence
AbrB Negative ND ND ND Hamon MA, et al. (2004): AR RT-PCR
SigA Promoter -44:+5 2093798..2093846 TTTTTGTTATTGATTTGACATTTACGTGTGTTACGATATCACCTGTTAG Howell A, et al. (2003): PE
YycF Positive -80:-51 2093853..2093882 TCCTTCATGTAAAGGAACTGTAATCTAAAT Howell A, et al. (2003): GS FT
Spo0A Positive ND ND ND Molle V, et al. (2003): GS CH

Terminator

Terminator sequence Absolute position Position from stop codon Free energy [kcal/mol] Downstream of
ATAGATTGTGATAAAAGACATAAGCTTTTGGCTTGTGTCTTTTTTTGTTCTGCT
                >>>>>>>>>>   <<<<<<<<<<
2092856..2092878
21..43
-14.8
yocH
